# O-acetyl-ADP-ribose deacetylase
KEGG ortholog K23518
Symbol: MACROD, ymdB
EC: 3.1.1.106

## Reactions catalysed
3''-O-Acetyl-ADP-D-ribose + H2O <=> ADP-ribose + Acetate (R12390)
O-Acetyl-ADP-ribose + H2O <=> ADP-ribose + Acetate (R12391)

## Functional classification
KEGG Orthology (KO) > Not Included in Pathway or Brite > Unclassified: metabolism > Enzymes with EC numbers
Enzymes > 3. Hydrolases > 3.1  Acting on ester bonds > 3.1.1  Carboxylic-ester hydrolases > 3.1.1.106  O-acetyl-ADP-ribose deacetylase

## Genes in model organisms
Homo sapiens (human): MACROD2, MACROD1
Mus musculus (house mouse): Macrod1, Macrod2
Arabidopsis thaliana (thale cress): AT2G40600
Escherichia coli K-12 MG1655: ymdB
Rattus norvegicus (rat): Macrod1, Macrod2
Danio rerio (zebrafish): macrod2, macrod1
Oryza sativa japonica (Japanese rice): 107276547, 107276708, 4332764, 9271654
Pseudomonas aeruginosa PAO1: PA3693

## Cross-references
COG: COG2110
GO: 0061463

## References
Chen D et al. Identification of macrodomain proteins as novel O-acetyl-ADP-ribose deacetylases. J Biol Chem 286:13261-71 (2011) doi:10.1074/jbc.M110.206771
Zhang W et al. Structural insights into the mechanism of Escherichia coli YmdB: A 2'-O-acetyl-ADP-ribose deacetylase. J Struct Biol 192:478-486 (2015) doi:10.1016/j.jsb.2015.10.010
